Automatic matches of the figure's words to Homo sapiens gene names (unchecked): ATF2, TH, TAM

Caption: Pearson Correlation Network of Lipid Metabolism-Related Molecules in Bovine Hepatic Cells Following TMAO Treatment. This figure, based on Pearson correlation analysis results, depicts the interaction network among key genes, proteins, and metabolites in bovine hepatic cells after TMAO treatment. The types of nodes in the network diagram represent categories, including genes, proteins, metabolites, and pathways. Edges represent different regulatory relationships, with dashed lines indicating highly significant correlations (P < 0.01) and solid lines representing direct regulatory relationships. The color and size of the nodes reflect the relative importance of the molecules within the network
Paper: Multi-omics reveals the mechanism of Trimethylamine N-oxide derived from gut microbiota inducing liver fatty of dairy cows. Chenlei Li, et al. BMC Genomics. 2025;26(NA). PMC11702196, F8
Pathway figure: Pearson Correlation Network of Lipid Metabolism-Related Molecules in Bovine Hepatic Cells Following TMAO Treatment
